Anthocyanin in modulating PI3K/Akt/GLUT4 signaling pathway in obesity
Critical Review on Anti-Obesity Effects of Anthocyanins Through PI3K/Akt Signaling Pathways. Nidesha Randeni, et al. Nutrients. 2025 Apr;17(7). PMC11990295, F4

Role of anthocyanin in modulating PI3K/Akt/GLUT4 signaling pathway in obesity. Anthocyanins enhance insulin signaling by upregulating the phosphorylation of key molecules in the PI3K/Akt signaling pathway, including IRS, PI3K, PDK1, and AKT. This leads to the activation of AS160, facilitating the translocation of GLUT4 vesicles to the cell membrane. Consequently, glucose uptake is increased, improving insulin sensitivity and mitigating obesity-related insulin resistance. Upward arrows indicate upregulation, while the downward arrow represents inhibition

Candidate Homo sapiens genes, from OCR of the figure and alias matching: IARS1, IRS1, IRS2, IRS4, PDK1, PDPK1, SLC2A4, AGFG1, RAB10, RAB11A, RAB11B, RAB12, RAB13, RAB14, RAB15, RAB17, RAB18, RAB19, RAB1A, RAB1B, RAB1C, RAB20, RAB21, RAB22A, RAB23, RAB24, RAB25, RAB26, RAB27A, RAB27B, RAB28, RAB2A, RAB2B, RAB30, RAB31, RAB32, RAB33A, RAB33B, RAB34, RAB35, RAB36, RAB37, RAB38, RAB39A, RAB39B, RAB3A, RAB3B, RAB3C, RAB3D, RAB40A, RAB40AL, RAB40B, RAB40C, RAB41, RAB42, RAB43, RAB44, RAB4A, RAB4B, RAB5A, RAB5B, RAB5C, RAB6A, RAB6B, RAB6C, RAB7A, RAB7B, RAB29, RAB8A, RAB8B, RAB9A, RAB9B, RABL2A, RABL2B, RABL3, IFT22, AKT1, AKT2, AKT3, TBC1D4
